A compound

## Properties
  Formula: C12H18O13
  Exact mass: 370.0747
  Mol weight: 370.26

## Reactions
  Glycyrrhizinate + H2O <=> this compound + Glycyrrhetinate (R03906, EC 3.2.1.128)

Name of this compound: 1,2-beta-D-Glucuronosyl-D-glucuronate
KEGG compound C04354
Also called: (1->2)-beta-D-Glucuronosyl-D-glucuronate

## Comment
  Same as: G00301

## Cross-references
  PubChem: 7003
  ChEBI: 17676
  NIKKAJI: J2.750.212A
